Curated chemical-gene interactions, Comparative Toxicogenomics Database
Organism: Homo sapiens

The compound results in decreased expression of mRNA:
- IL4, IL5 (PMID 11886533)

The compound results in decreased secretion of protein:
- IL4, IL5 (PMID 11886533)

Interactions in context:
- the compound inhibits the reaction [SHH protein results in increased expression of GLI1 mRNA] (PMID 20434536)
- the compound inhibits the reaction [GSTP1 protein results in increased metabolism of 1-chloro-2,4-dinitrobenzene-glutathione conjugate] (PMID 23769903)
- 1-Methyl-3-isobutylxanthine inhibits the reaction [the compound results in decreased expression of IL4 mRNA] (PMID 11886533)
- 1-Methyl-3-isobutylxanthine inhibits the reaction [the compound results in decreased secretion of IL4 protein] (PMID 11886533)
- Bucladesine inhibits the reaction [the compound results in decreased expression of IL4 mRNA] (PMID 11886533)
- Bucladesine inhibits the reaction [the compound results in decreased secretion of IL4 protein] (PMID 11886533)
- Colforsin inhibits the reaction [the compound results in decreased expression of IL4 mRNA] (PMID 11886533)
- Colforsin inhibits the reaction [the compound results in decreased secretion of IL4 protein] (PMID 11886533)
- 1-Methyl-3-isobutylxanthine inhibits the reaction [the compound results in decreased expression of IL5 mRNA] (PMID 11886533)
- 1-Methyl-3-isobutylxanthine inhibits the reaction [the compound results in decreased secretion of IL5 protein] (PMID 11886533)
- Bucladesine inhibits the reaction [the compound results in decreased expression of IL5 mRNA] (PMID 11886533)
- Bucladesine inhibits the reaction [the compound results in decreased secretion of IL5 protein] (PMID 11886533)
- Colforsin inhibits the reaction [the compound results in decreased expression of IL5 mRNA] (PMID 11886533)
- Colforsin inhibits the reaction [the compound results in decreased secretion of IL5 protein] (PMID 11886533)

Effects on cell and tissue processes:
- the compound results in decreased activation of protein kinase A activity, in T-Lymphocytes, Cells, Cultured (PMID 11886533)
- the compound results in increased cAMP catabolic process, in T-Lymphocytes, Cells, Cultured (PMID 11886533)
- the compound results in increased positive regulation of cyclic-nucleotide phosphodiesterase activity, in T-Lymphocytes, Cells, Cultured (PMID 11886533)
- the compound results in decreased positive regulation of smoothened signaling pathway, in Fibroblasts, Cells, Cultured (PMID 20434536)

Compound: Tolnaftate (MeSH D014047)
